Organism: Homo sapiens

Regulation collected from pathway and interaction resources:
1. AXL (Tyrosine-protein kinase receptor UFO) acts on [this gene product] [Cellinker, Wojtowicz2020; PMID 32822567]
2. CD99 (CD99 antigen) acts on [this gene product] [CellChatDB, Cellinker, connectomeDB2020; PMID 18234675]
3. EPHA7 (Ephrin type-A receptor 7) acts on [this gene product] [Cellinker; PMID 32589946]
4. IL1RAPL1 (Interleukin-1 receptor accessory protein-like 1) acts on [this gene product] [Cellinker, Wojtowicz2020; PMID 32822567]
5. LILRA3 (Leukocyte immunoglobulin-like receptor subfamily A member 3) acts on [this gene product] [Cellinker, Wojtowicz2020; PMID 32822567]
6. LYN (Tyrosine-protein kinase Lyn) acts on [this gene product] [HPRD, PhosphoPoint; PMID 10327049]
7. MXRA5 (Matrix-remodeling-associated protein 5) acts on [this gene product] [Cellinker, Wojtowicz2020; PMID 32822567]
8. Binding partners, no direction known: ABHD16A [HPRD, SPIKE; PMID 14667819, 17145710]; PTPN11 [HPRD, NetPath, SPIKE, Wang; PMID 10327049, 11812650]; PTPN6 [HPRD, NetPath, SPIKE, Wang; PMID 9632768, 11812650]

Intercellular roles and location: adhesion, cell adhesion, cell surface, extracellular, intracellular, plasma membrane, plasma membrane transmembrane, receptor, transmembrane, transmembrane predicted
NetPath pathways: Interleukin-3 (IL-3)

Target: PILRB
Identifier: Q9UKJ0
Protein name: Paired immunoglobulin-like type 2 receptor beta